PKC group
Thunnus thynnus, Phospho.ELM

Substrates and sites (1):
- P02322: S7 PRRRRRSSRPVRRRRRY; S20 PVRRRRRYRRSTVARRRRRVV; T21 VRRRRRYRRSTVARRRRRVVR; PMID 3157599
